Glycerophospholipid metabolism in Vibrio vulnificus (strain CMCP6)

Class: Membrane lipid metabolism

Member: Glycerol-3-phosphate dehydrogenase [NAD(P)+], gene gpsA (VV1_1277), UniProt Q8DCW4, EC 1.1.1.94
  dihydroxyacetone phosphate + NADH + H(+) => sn-glycerol 3-phosphate + NAD(+) [RHEA:11092]
  dihydroxyacetone phosphate + NADPH + H(+) => sn-glycerol 3-phosphate + NADP(+) [RHEA:11096]
  Location: Cytoplasm
  Function: Catalyzes the reduction of the glycolytic intermediate dihydroxyacetone phosphate (DHAP) to sn-glycerol 3-phosphate (G3P), the key precursor for phospholipid synthesis.
  Evidence for the pathway: by sequence model
